Organism: Homo sapiens

Ligands in cell-cell communication lists:
NRXN1 (Neurexin-1): listed by CellChatDB v2, ConnectomeDB2025; NRXN signalling; cell-cell contact; inferred from the human pair; PMID 20519524, 20064387, 20064388, 26776509
MOG (Myelin-oligodendrocyte glycoprotein): listed by Cellinker (via LIANA)
NGFR (Tumor necrosis factor receptor superfamily member 16): listed by Cellinker (via LIANA)
NRXN2 (Neurexin-2): listed by CellChatDB v2; NRXN signalling; cell-cell contact; PMID 20519524, 20064387, 20064388
NRXN3 (Neurexin-3): listed by CellChatDB v2; NRXN signalling; cell-cell contact; PMID 20519524, 20064387, 20064388

Receptor: LRRTM3
Protein name: Leucine-rich repeat transmembrane neuronal protein 3